semenogelin-1 (cpd28539) in ModelSEED biochemistry

MetaCyc semenogelin-1

Consumed in:
- semenogelin-1 <=> fragments-of-semenogelin-1 (rxn18108, EC 3.4.21.77)
- H2O + semenogelin-1 <=> (nothing) (rxn44952, EC 3.4.21.77)